Kluyveromyces_marxianus-GEM: Lysine degradation
Organism: Kluyveromyces marxianus
8 reactions and 11 genes.

1. 2-Oxoadipate:lipoamde 2-oxidoreductase(decarboxylating and acceptor-succinylating), EC 1.2.4.2
   2-oxoadipic acid + enzyme N6-(lipoyl)lysine + 2 H+ -> [dihydrolipoyllysine-residue succinyltransferase] S-glutaryldihydrolipoyllysine + carbon dioxide  (mitochondrion)
   Genes: KGD1 [KLMA_60541]

2. Glutaryl-CoA:dihydrolipoamide S-succinyltransferase, EC 2.3.1.61
   enzyme N6-(dihydrolipoyl)lysine + glutaryl-CoA <-> [dihydrolipoyllysine-residue succinyltransferase] S-glutaryldihydrolipoyllysine + coenzyme A  (mitochondrion)
   Genes: KGD2 [KLMA_50493]

3. L-2-Aminoadipate-6-semialdehyde:NAD+ 6-oxidoreductase, EC 1.2.1.31
   H2O + L-allysine + NAD <-> 2 H+ + L-2-aminoadipate + NADH  (cytoplasm)
   Genes: LYS2 [KLMA_80299]

4. L-2-Aminoadipate-6-semialdehyde:NADP+ 6-oxidoreductase, EC 1.2.1.31
   H2O + L-allysine + NADP(+) <-> 2 H+ + L-2-aminoadipate + NADPH  (cytoplasm)
   Genes: LYS2 [KLMA_80299]

5. N6,N6,N6-Trimethyl-L-lysine,2-oxoglutarate:oxygen oxidoreductase (3-hydroxylating), EC 1.14.11.8
   2-oxoglutarate + H+ + N6,N6,N6-trimethyl-L-lysine + oxygen -> 3-hydroxy-N6,N6,N6-trimethyl-L-lysine + carbon dioxide + succinate  (cytoplasm)
   Genes: KLMA_10537

6. protein lysine[c]+S-adenosyl-L-methionine[c]<=>protein N6-methyl-L-lysine[c]+S-adenosyl-L-homocysteine[c], EC 2.1.1.43, 2.1.1.59, 2.1.1.60
   protein lysine + S-adenosyl-L-methionine <-> H+ + protein N6-methyl-L-lysine + S-adenosyl-L-homocysteine  (cytoplasm)
   Genes: CTM1 [KLMA_20447] or DOT1 [KLMA_40588] or GCD11 [KLMA_60442] or SET1 [KLMA_60252] or SET2 [KLMA_10383] or SET5 [KLMA_10511] or SET6 [KLMA_30450]

7. S-adenosyl-L-methionine:cytochrome-c-L-lysine N6-methyltransferase, EC 2.1.1.43, 2.1.1.59, 2.1.1.60
   protein N6-methyl-L-lysine + S-adenosyl-L-methionine <-> H+ + protein N6,N6-dimethyl-L-lysine + S-adenosyl-L-homocysteine  (cytoplasm)
   Genes: CTM1 [KLMA_20447] or DOT1 [KLMA_40588] or GCD11 [KLMA_60442] or SET1 [KLMA_60252] or SET2 [KLMA_10383] or SET5 [KLMA_10511] or SET6 [KLMA_30450]

8. S-adenosyl-L-methionine:cytochrome-c-L-lysine N6-methyltransferase, EC 2.1.1.43, 2.1.1.59, 2.1.1.60
   protein N6,N6-dimethyl-L-lysine + S-adenosyl-L-methionine -> protein N6,N6,N6-trimethyl-L-lysine + S-adenosyl-L-homocysteine  (cytoplasm)
   Genes: DOT1 [KLMA_40588] or GCD11 [KLMA_60442] or SET1 [KLMA_60252] or SET2 [KLMA_10383]

Genes: KGD1, KGD2, LYS2, KLMA_10537, CTM1, DOT1, GCD11, SET1, SET2, SET5, SET6